Organism: Methylobacterium nodulans (strain LMG 21967 / CNCM I-2342 / ORS 2060)

Sub-pathway: 5-amino-1-(5-phospho-D-ribosyl)imidazole from N(2)-formyl-N(1)-(5-phospho-D-ribosyl)glycinamide
Step 2 of 2: Phosphoribosylformylglycinamidine cyclo-ligase, gene purM (Mnod_5547), UniProt B8IP71, EC 6.3.3.1
  2-formamido-N(1)-(5-O-phospho-beta-D-ribosyl)acetamidine + ATP = 5-amino-1-(5-phospho-beta-D-ribosyl)imidazole + ADP + phosphate + H(+) [RHEA:23032]
  Location: Cytoplasm
  Evidence for the pathway: by sequence model

Pathway: IMP biosynthesis via de novo pathway (purine metabolism) in Methylobacterium nodulans (strain LMG 21967 / CNCM I-2342 / ORS 2060).
